Curated chemical-gene interactions, Comparative Toxicogenomics Database (part 25 of 110)
Organism: Homo sapiens

- [NOG protein co-treated with trichostatin A co-treated with the compound co-treated with 4-(5-benzo(1,3)dioxol-5-yl-4-pyridin-2-yl-1H-imidazol-2-yl)benzamide] results in increased expression of DLEU2 mRNA (PMID 27188386)
- [NOG protein co-treated with p-Chloromercuribenzoic Acid co-treated with the compound co-treated with 4-(5-benzo(1,3)dioxol-5-yl-4-pyridin-2-yl-1H-imidazol-2-yl)benzamide] results in decreased expression of DLG1 mRNA (PMID 27188386)
- [NOG protein co-treated with trichostatin A co-treated with the compound co-treated with 4-(5-benzo(1,3)dioxol-5-yl-4-pyridin-2-yl-1H-imidazol-2-yl)benzamide] results in decreased expression of DLG3 mRNA (PMID 27188386)
- [NOG protein co-treated with Valproic Acid co-treated with the compound co-treated with 4-(5-benzo(1,3)dioxol-5-yl-4-pyridin-2-yl-1H-imidazol-2-yl)benzamide] results in decreased expression of DLG3 mRNA (PMID 27188386)
- [NOG protein co-treated with Valproic Acid co-treated with the compound co-treated with 4-(5-benzo(1,3)dioxol-5-yl-4-pyridin-2-yl-1H-imidazol-2-yl)benzamide] results in decreased expression of DLG4 mRNA (PMID 27188386)
- [NOG protein co-treated with Phenylmercuric Acetate co-treated with the compound co-treated with 4-(5-benzo(1,3)dioxol-5-yl-4-pyridin-2-yl-1H-imidazol-2-yl)benzamide] results in decreased expression of DLGAP1 mRNA (PMID 27188386)
- [NOG protein co-treated with Phenylmercuric Acetate co-treated with the compound co-treated with 4-(5-benzo(1,3)dioxol-5-yl-4-pyridin-2-yl-1H-imidazol-2-yl)benzamide] results in increased expression of DLGAP1-AS1 mRNA (PMID 27188386)
- [NOG protein co-treated with entinostat co-treated with the compound co-treated with 4-(5-benzo(1,3)dioxol-5-yl-4-pyridin-2-yl-1H-imidazol-2-yl)benzamide] results in increased expression of DLGAP1-AS2 mRNA (PMID 27188386)
- [NOG protein co-treated with p-Chloromercuribenzoic Acid co-treated with the compound co-treated with 4-(5-benzo(1,3)dioxol-5-yl-4-pyridin-2-yl-1H-imidazol-2-yl)benzamide] results in increased expression of DLGAP1-AS2 mRNA (PMID 27188386)
- [NOG protein co-treated with Phenylmercuric Acetate co-treated with the compound co-treated with 4-(5-benzo(1,3)dioxol-5-yl-4-pyridin-2-yl-1H-imidazol-2-yl)benzamide] results in increased expression of DLGAP1-AS2 mRNA (PMID 27188386)
- [NOG protein co-treated with entinostat co-treated with the compound co-treated with 4-(5-benzo(1,3)dioxol-5-yl-4-pyridin-2-yl-1H-imidazol-2-yl)benzamide] results in decreased expression of DLK1 mRNA (PMID 27188386)
- [NOG protein co-treated with Panobinostat co-treated with the compound co-treated with 4-(5-benzo(1,3)dioxol-5-yl-4-pyridin-2-yl-1H-imidazol-2-yl)benzamide] results in decreased expression of DLK1 mRNA (PMID 27188386)
- [NOG protein co-treated with Phenylmercuric Acetate co-treated with the compound co-treated with 4-(5-benzo(1,3)dioxol-5-yl-4-pyridin-2-yl-1H-imidazol-2-yl)benzamide] results in decreased expression of DLK1 mRNA (PMID 27188386)
- [NOG protein co-treated with trichostatin A co-treated with the compound co-treated with 4-(5-benzo(1,3)dioxol-5-yl-4-pyridin-2-yl-1H-imidazol-2-yl)benzamide] results in decreased expression of DLK1 mRNA (PMID 27188386)
- [NOG protein co-treated with Valproic Acid co-treated with the compound co-treated with 4-(5-benzo(1,3)dioxol-5-yl-4-pyridin-2-yl-1H-imidazol-2-yl)benzamide] results in decreased expression of DLK1 mRNA (PMID 27188386)
- [NOG protein co-treated with Vorinostat co-treated with the compound co-treated with 4-(5-benzo(1,3)dioxol-5-yl-4-pyridin-2-yl-1H-imidazol-2-yl)benzamide] results in decreased expression of DLK1 mRNA (PMID 27188386)
- [NOG protein co-treated with entinostat co-treated with the compound co-treated with 4-(5-benzo(1,3)dioxol-5-yl-4-pyridin-2-yl-1H-imidazol-2-yl)benzamide] results in decreased expression of DLL1 mRNA (PMID 27188386)
- [NOG protein co-treated with mercuric bromide co-treated with the compound co-treated with 4-(5-benzo(1,3)dioxol-5-yl-4-pyridin-2-yl-1H-imidazol-2-yl)benzamide] results in decreased expression of DLL1 mRNA (PMID 27188386)
- [NOG protein co-treated with p-Chloromercuribenzoic Acid co-treated with the compound co-treated with 4-(5-benzo(1,3)dioxol-5-yl-4-pyridin-2-yl-1H-imidazol-2-yl)benzamide] results in decreased expression of DLL1 mRNA (PMID 27188386)
- [NOG protein co-treated with Phenylmercuric Acetate co-treated with the compound co-treated with 4-(5-benzo(1,3)dioxol-5-yl-4-pyridin-2-yl-1H-imidazol-2-yl)benzamide] results in decreased expression of DLL1 mRNA (PMID 27188386)
- [NOG protein co-treated with trichostatin A co-treated with the compound co-treated with 4-(5-benzo(1,3)dioxol-5-yl-4-pyridin-2-yl-1H-imidazol-2-yl)benzamide] results in decreased expression of DLL1 mRNA (PMID 27188386)
- [NOG protein co-treated with Valproic Acid co-treated with the compound co-treated with 4-(5-benzo(1,3)dioxol-5-yl-4-pyridin-2-yl-1H-imidazol-2-yl)benzamide] results in decreased expression of DLL1 mRNA (PMID 27188386)
- [NOG protein co-treated with Vorinostat co-treated with the compound co-treated with 4-(5-benzo(1,3)dioxol-5-yl-4-pyridin-2-yl-1H-imidazol-2-yl)benzamide] results in decreased expression of DLL1 mRNA (PMID 27188386)
- [NOG protein co-treated with Phenylmercuric Acetate co-treated with the compound co-treated with 4-(5-benzo(1,3)dioxol-5-yl-4-pyridin-2-yl-1H-imidazol-2-yl)benzamide] results in decreased expression of DLL3 mRNA (PMID 27188386)
- [NOG protein co-treated with Valproic Acid co-treated with the compound co-treated with 4-(5-benzo(1,3)dioxol-5-yl-4-pyridin-2-yl-1H-imidazol-2-yl)benzamide] results in increased expression of DLX1 mRNA (PMID 27188386)
- [NOG protein co-treated with Phenylmercuric Acetate co-treated with the compound co-treated with 4-(5-benzo(1,3)dioxol-5-yl-4-pyridin-2-yl-1H-imidazol-2-yl)benzamide] results in increased expression of DLX2 mRNA (PMID 27188386)
- [NOG protein co-treated with trichostatin A co-treated with the compound co-treated with 4-(5-benzo(1,3)dioxol-5-yl-4-pyridin-2-yl-1H-imidazol-2-yl)benzamide] results in increased expression of DLX2 mRNA (PMID 27188386)
- [NOG protein co-treated with Valproic Acid co-treated with the compound co-treated with 4-(5-benzo(1,3)dioxol-5-yl-4-pyridin-2-yl-1H-imidazol-2-yl)benzamide] results in increased expression of DLX2 mRNA (PMID 27188386)
- [NOG protein co-treated with Vorinostat co-treated with the compound co-treated with 4-(5-benzo(1,3)dioxol-5-yl-4-pyridin-2-yl-1H-imidazol-2-yl)benzamide] results in increased expression of DLX2 mRNA (PMID 27188386)
- [NOG protein co-treated with mercuric bromide co-treated with the compound co-treated with 4-(5-benzo(1,3)dioxol-5-yl-4-pyridin-2-yl-1H-imidazol-2-yl)benzamide] results in increased expression of DLX3 mRNA (PMID 27188386)
- [NOG protein co-treated with Panobinostat co-treated with the compound co-treated with 4-(5-benzo(1,3)dioxol-5-yl-4-pyridin-2-yl-1H-imidazol-2-yl)benzamide] results in increased expression of DLX3 mRNA (PMID 27188386)
- [NOG protein co-treated with p-Chloromercuribenzoic Acid co-treated with the compound co-treated with 4-(5-benzo(1,3)dioxol-5-yl-4-pyridin-2-yl-1H-imidazol-2-yl)benzamide] results in increased expression of DLX3 mRNA (PMID 27188386)
- [NOG protein co-treated with Phenylmercuric Acetate co-treated with the compound co-treated with 4-(5-benzo(1,3)dioxol-5-yl-4-pyridin-2-yl-1H-imidazol-2-yl)benzamide] results in increased expression of DLX3 mRNA (PMID 27188386)
- [NOG protein co-treated with trichostatin A co-treated with the compound co-treated with 4-(5-benzo(1,3)dioxol-5-yl-4-pyridin-2-yl-1H-imidazol-2-yl)benzamide] results in increased expression of DLX3 mRNA (PMID 27188386)
- [NOG protein co-treated with Valproic Acid co-treated with the compound co-treated with 4-(5-benzo(1,3)dioxol-5-yl-4-pyridin-2-yl-1H-imidazol-2-yl)benzamide] results in increased expression of DLX3 mRNA (PMID 27188386)
- [NOG protein co-treated with Vorinostat co-treated with the compound co-treated with 4-(5-benzo(1,3)dioxol-5-yl-4-pyridin-2-yl-1H-imidazol-2-yl)benzamide] results in increased expression of DLX3 mRNA (PMID 27188386)
- [NOG protein co-treated with Valproic Acid co-treated with the compound co-treated with 4-(5-benzo(1,3)dioxol-5-yl-4-pyridin-2-yl-1H-imidazol-2-yl)benzamide] results in increased expression of DLX4 mRNA (PMID 27188386)
- [NOG protein co-treated with mercuric bromide co-treated with the compound co-treated with 4-(5-benzo(1,3)dioxol-5-yl-4-pyridin-2-yl-1H-imidazol-2-yl)benzamide] results in increased expression of DLX5 mRNA (PMID 27188386)
- [NOG protein co-treated with p-Chloromercuribenzoic Acid co-treated with the compound co-treated with 4-(5-benzo(1,3)dioxol-5-yl-4-pyridin-2-yl-1H-imidazol-2-yl)benzamide] results in increased expression of DLX5 mRNA (PMID 27188386)
- [NOG protein co-treated with Valproic Acid co-treated with the compound co-treated with 4-(5-benzo(1,3)dioxol-5-yl-4-pyridin-2-yl-1H-imidazol-2-yl)benzamide] results in increased expression of DLX5 mRNA (PMID 27188386)
- [NOG protein co-treated with mercuric bromide co-treated with the compound co-treated with 4-(5-benzo(1,3)dioxol-5-yl-4-pyridin-2-yl-1H-imidazol-2-yl)benzamide] results in increased expression of DLX6 mRNA (PMID 27188386)
- [NOG protein co-treated with p-Chloromercuribenzoic Acid co-treated with the compound co-treated with 4-(5-benzo(1,3)dioxol-5-yl-4-pyridin-2-yl-1H-imidazol-2-yl)benzamide] results in increased expression of DLX6 mRNA (PMID 27188386)
- [NOG protein co-treated with entinostat co-treated with the compound co-treated with 4-(5-benzo(1,3)dioxol-5-yl-4-pyridin-2-yl-1H-imidazol-2-yl)benzamide] results in decreased expression of DMAC2L mRNA (PMID 27188386)
- [NOG protein co-treated with Valproic Acid co-treated with the compound co-treated with 4-(5-benzo(1,3)dioxol-5-yl-4-pyridin-2-yl-1H-imidazol-2-yl)benzamide] results in decreased expression of DMAC2L mRNA (PMID 27188386)
- [NOG protein co-treated with trichostatin A co-treated with the compound co-treated with 4-(5-benzo(1,3)dioxol-5-yl-4-pyridin-2-yl-1H-imidazol-2-yl)benzamide] results in decreased expression of DMKN mRNA (PMID 27188386)
- [NOG protein co-treated with entinostat co-treated with the compound co-treated with 4-(5-benzo(1,3)dioxol-5-yl-4-pyridin-2-yl-1H-imidazol-2-yl)benzamide] results in decreased expression of DMRT3 mRNA (PMID 27188386)
- [NOG protein co-treated with Phenylmercuric Acetate co-treated with the compound co-treated with 4-(5-benzo(1,3)dioxol-5-yl-4-pyridin-2-yl-1H-imidazol-2-yl)benzamide] results in decreased expression of DMRT3 mRNA (PMID 27188386)
- [NOG protein co-treated with trichostatin A co-treated with the compound co-treated with 4-(5-benzo(1,3)dioxol-5-yl-4-pyridin-2-yl-1H-imidazol-2-yl)benzamide] results in decreased expression of DMRT3 mRNA (PMID 27188386)
- [NOG protein co-treated with Valproic Acid co-treated with the compound co-treated with 4-(5-benzo(1,3)dioxol-5-yl-4-pyridin-2-yl-1H-imidazol-2-yl)benzamide] results in decreased expression of DMRT3 mRNA (PMID 27188386)
- [NOG protein co-treated with Panobinostat co-treated with the compound co-treated with 4-(5-benzo(1,3)dioxol-5-yl-4-pyridin-2-yl-1H-imidazol-2-yl)benzamide] results in increased expression of DMRTA2 mRNA (PMID 27188386)
- [NOG protein co-treated with Valproic Acid co-treated with the compound co-treated with 4-(5-benzo(1,3)dioxol-5-yl-4-pyridin-2-yl-1H-imidazol-2-yl)benzamide] results in decreased expression of DMRTA2 mRNA (PMID 27188386)
- [NOG protein co-treated with entinostat co-treated with the compound co-treated with 4-(5-benzo(1,3)dioxol-5-yl-4-pyridin-2-yl-1H-imidazol-2-yl)benzamide] results in increased expression of DMXL1 mRNA (PMID 27188386)
- [NOG protein co-treated with Valproic Acid co-treated with the compound co-treated with 4-(5-benzo(1,3)dioxol-5-yl-4-pyridin-2-yl-1H-imidazol-2-yl)benzamide] results in increased expression of DNAAF11 mRNA (PMID 27188386)
- [NOG protein co-treated with Phenylmercuric Acetate co-treated with the compound co-treated with 4-(5-benzo(1,3)dioxol-5-yl-4-pyridin-2-yl-1H-imidazol-2-yl)benzamide] results in decreased expression of DNAAF3 mRNA (PMID 27188386)
- [NOG protein co-treated with Valproic Acid co-treated with the compound co-treated with 4-(5-benzo(1,3)dioxol-5-yl-4-pyridin-2-yl-1H-imidazol-2-yl)benzamide] results in increased expression of DNAI3 mRNA (PMID 27188386)
- [NOG protein co-treated with mercuric bromide co-treated with the compound co-treated with 4-(5-benzo(1,3)dioxol-5-yl-4-pyridin-2-yl-1H-imidazol-2-yl)benzamide] results in increased expression of DNAJB1 mRNA (PMID 27188386)
- [NOG protein co-treated with p-Chloromercuribenzoic Acid co-treated with the compound co-treated with 4-(5-benzo(1,3)dioxol-5-yl-4-pyridin-2-yl-1H-imidazol-2-yl)benzamide] results in increased expression of DNAJB1 mRNA (PMID 27188386)
- [NOG protein co-treated with entinostat co-treated with the compound co-treated with 4-(5-benzo(1,3)dioxol-5-yl-4-pyridin-2-yl-1H-imidazol-2-yl)benzamide] results in increased expression of DNAJB6 mRNA (PMID 27188386)
- [NOG protein co-treated with trichostatin A co-treated with the compound co-treated with 4-(5-benzo(1,3)dioxol-5-yl-4-pyridin-2-yl-1H-imidazol-2-yl)benzamide] results in decreased expression of DNAJB9 mRNA (PMID 27188386)
- [NOG protein co-treated with Phenylmercuric Acetate co-treated with the compound co-treated with 4-(5-benzo(1,3)dioxol-5-yl-4-pyridin-2-yl-1H-imidazol-2-yl)benzamide] results in increased expression of DNAJC1 mRNA (PMID 27188386)
- [NOG protein co-treated with trichostatin A co-treated with the compound co-treated with 4-(5-benzo(1,3)dioxol-5-yl-4-pyridin-2-yl-1H-imidazol-2-yl)benzamide] results in increased expression of DNAJC1 mRNA (PMID 27188386)
- [NOG protein co-treated with Valproic Acid co-treated with the compound co-treated with 4-(5-benzo(1,3)dioxol-5-yl-4-pyridin-2-yl-1H-imidazol-2-yl)benzamide] results in increased expression of DNAJC1 mRNA (PMID 27188386)
- [NOG protein co-treated with trichostatin A co-treated with the compound co-treated with 4-(5-benzo(1,3)dioxol-5-yl-4-pyridin-2-yl-1H-imidazol-2-yl)benzamide] results in increased expression of DNAJC12 mRNA (PMID 27188386)
- [NOG protein co-treated with Valproic Acid co-treated with the compound co-treated with 4-(5-benzo(1,3)dioxol-5-yl-4-pyridin-2-yl-1H-imidazol-2-yl)benzamide] results in increased expression of DNAJC12 mRNA (PMID 27188386)
- [NOG protein co-treated with Vorinostat co-treated with the compound co-treated with 4-(5-benzo(1,3)dioxol-5-yl-4-pyridin-2-yl-1H-imidazol-2-yl)benzamide] results in increased expression of DNAJC12 mRNA (PMID 27188386)
- [NOG protein co-treated with Valproic Acid co-treated with the compound co-treated with 4-(5-benzo(1,3)dioxol-5-yl-4-pyridin-2-yl-1H-imidazol-2-yl)benzamide] results in increased expression of DNAJC15 mRNA (PMID 27188386)
- [NOG protein co-treated with entinostat co-treated with the compound co-treated with 4-(5-benzo(1,3)dioxol-5-yl-4-pyridin-2-yl-1H-imidazol-2-yl)benzamide] results in decreased expression of DNAJC18 mRNA (PMID 27188386)
- [NOG protein co-treated with Valproic Acid co-treated with the compound co-treated with 4-(5-benzo(1,3)dioxol-5-yl-4-pyridin-2-yl-1H-imidazol-2-yl)benzamide] results in decreased expression of DNAJC18 mRNA (PMID 27188386)
- [NOG protein co-treated with Phenylmercuric Acetate co-treated with the compound co-treated with 4-(5-benzo(1,3)dioxol-5-yl-4-pyridin-2-yl-1H-imidazol-2-yl)benzamide] results in decreased expression of DNAJC24 mRNA (PMID 27188386)
- [NOG protein co-treated with trichostatin A co-treated with the compound co-treated with 4-(5-benzo(1,3)dioxol-5-yl-4-pyridin-2-yl-1H-imidazol-2-yl)benzamide] results in decreased expression of DNAJC24 mRNA (PMID 27188386)
- [NOG protein co-treated with Valproic Acid co-treated with the compound co-treated with 4-(5-benzo(1,3)dioxol-5-yl-4-pyridin-2-yl-1H-imidazol-2-yl)benzamide] results in increased expression of DNAJC3 mRNA (PMID 27188386)
- [NOG protein co-treated with mercuric bromide co-treated with the compound co-treated with 4-(5-benzo(1,3)dioxol-5-yl-4-pyridin-2-yl-1H-imidazol-2-yl)benzamide] results in increased expression of DNAJC6 mRNA (PMID 27188386)
- [NOG protein co-treated with Phenylmercuric Acetate co-treated with the compound co-treated with 4-(5-benzo(1,3)dioxol-5-yl-4-pyridin-2-yl-1H-imidazol-2-yl)benzamide] results in increased expression of DNAJC6 mRNA (PMID 27188386)
- [NOG protein co-treated with Valproic Acid co-treated with the compound co-treated with 4-(5-benzo(1,3)dioxol-5-yl-4-pyridin-2-yl-1H-imidazol-2-yl)benzamide] results in increased expression of DNAJC6 mRNA (PMID 27188386)
- [NOG protein co-treated with Phenylmercuric Acetate co-treated with the compound co-treated with 4-(5-benzo(1,3)dioxol-5-yl-4-pyridin-2-yl-1H-imidazol-2-yl)benzamide] results in decreased expression of DNALI1 mRNA (PMID 27188386)
- [NOG protein co-treated with trichostatin A co-treated with the compound co-treated with 4-(5-benzo(1,3)dioxol-5-yl-4-pyridin-2-yl-1H-imidazol-2-yl)benzamide] results in decreased expression of DNALI1 mRNA (PMID 27188386)
- [NOG protein co-treated with Valproic Acid co-treated with the compound co-treated with 4-(5-benzo(1,3)dioxol-5-yl-4-pyridin-2-yl-1H-imidazol-2-yl)benzamide] results in decreased expression of DNALI1 mRNA (PMID 27188386)
- [NOG protein co-treated with Valproic Acid co-treated with the compound co-treated with 4-(5-benzo(1,3)dioxol-5-yl-4-pyridin-2-yl-1H-imidazol-2-yl)benzamide] results in decreased expression of DNASE1 mRNA (PMID 27188386)
- [NOG protein co-treated with Valproic Acid co-treated with the compound co-treated with 4-(5-benzo(1,3)dioxol-5-yl-4-pyridin-2-yl-1H-imidazol-2-yl)benzamide] results in decreased expression of DNASE1L1 mRNA (PMID 27188386)
- [NOG protein co-treated with belinostat co-treated with the compound co-treated with 4-(5-benzo(1,3)dioxol-5-yl-4-pyridin-2-yl-1H-imidazol-2-yl)benzamide] results in increased expression of DNER mRNA (PMID 27188386)
- [NOG protein co-treated with entinostat co-treated with the compound co-treated with 4-(5-benzo(1,3)dioxol-5-yl-4-pyridin-2-yl-1H-imidazol-2-yl)benzamide] results in increased expression of DNER mRNA (PMID 27188386)
- [NOG protein co-treated with Panobinostat co-treated with the compound co-treated with 4-(5-benzo(1,3)dioxol-5-yl-4-pyridin-2-yl-1H-imidazol-2-yl)benzamide] results in increased expression of DNER mRNA (PMID 27188386)
- [NOG protein co-treated with Phenylmercuric Acetate co-treated with the compound co-treated with 4-(5-benzo(1,3)dioxol-5-yl-4-pyridin-2-yl-1H-imidazol-2-yl)benzamide] results in increased expression of DNER mRNA (PMID 27188386)
- [NOG protein co-treated with trichostatin A co-treated with the compound co-treated with 4-(5-benzo(1,3)dioxol-5-yl-4-pyridin-2-yl-1H-imidazol-2-yl)benzamide] results in increased expression of DNER mRNA (PMID 27188386)
- [NOG protein co-treated with Valproic Acid co-treated with the compound co-treated with 4-(5-benzo(1,3)dioxol-5-yl-4-pyridin-2-yl-1H-imidazol-2-yl)benzamide] results in increased expression of DNER mRNA (PMID 27188386)
- [NOG protein co-treated with Vorinostat co-treated with the compound co-treated with 4-(5-benzo(1,3)dioxol-5-yl-4-pyridin-2-yl-1H-imidazol-2-yl)benzamide] results in increased expression of DNER mRNA (PMID 27188386)
- [NOG protein co-treated with Valproic Acid co-treated with the compound co-treated with 4-(5-benzo(1,3)dioxol-5-yl-4-pyridin-2-yl-1H-imidazol-2-yl)benzamide] results in decreased expression of DNHD1 mRNA (PMID 27188386)
- [NOG protein co-treated with Valproic Acid co-treated with the compound co-treated with 4-(5-benzo(1,3)dioxol-5-yl-4-pyridin-2-yl-1H-imidazol-2-yl)benzamide] results in increased expression of DNM2 mRNA (PMID 27188386)
- [NOG protein co-treated with Phenylmercuric Acetate co-treated with the compound co-treated with 4-(5-benzo(1,3)dioxol-5-yl-4-pyridin-2-yl-1H-imidazol-2-yl)benzamide] results in increased expression of DNM3 mRNA (PMID 27188386)
- [NOG protein co-treated with Valproic Acid co-treated with the compound co-treated with 4-(5-benzo(1,3)dioxol-5-yl-4-pyridin-2-yl-1H-imidazol-2-yl)benzamide] results in increased expression of DNM3 mRNA (PMID 27188386)
- [NOG protein co-treated with entinostat co-treated with the compound co-treated with 4-(5-benzo(1,3)dioxol-5-yl-4-pyridin-2-yl-1H-imidazol-2-yl)benzamide] results in increased expression of DNMT3B mRNA (PMID 27188386)
- [NOG protein co-treated with Phenylmercuric Acetate co-treated with the compound co-treated with 4-(5-benzo(1,3)dioxol-5-yl-4-pyridin-2-yl-1H-imidazol-2-yl)benzamide] results in decreased expression of DNMT3B mRNA (PMID 27188386)
- [NOG protein co-treated with Phenylmercuric Acetate co-treated with the compound co-treated with 4-(5-benzo(1,3)dioxol-5-yl-4-pyridin-2-yl-1H-imidazol-2-yl)benzamide] results in decreased expression of DNPH1 mRNA (PMID 27188386)
- [NOG protein co-treated with entinostat co-treated with the compound co-treated with 4-(5-benzo(1,3)dioxol-5-yl-4-pyridin-2-yl-1H-imidazol-2-yl)benzamide] results in increased expression of DOC2A mRNA (PMID 27188386)
- [NOG protein co-treated with entinostat co-treated with the compound co-treated with 4-(5-benzo(1,3)dioxol-5-yl-4-pyridin-2-yl-1H-imidazol-2-yl)benzamide] results in increased expression of DOCK2 mRNA (PMID 27188386)
- [NOG protein co-treated with Valproic Acid co-treated with the compound co-treated with 4-(5-benzo(1,3)dioxol-5-yl-4-pyridin-2-yl-1H-imidazol-2-yl)benzamide] results in decreased expression of DOCK3 mRNA (PMID 27188386)
- [NOG protein co-treated with trichostatin A co-treated with the compound co-treated with 4-(5-benzo(1,3)dioxol-5-yl-4-pyridin-2-yl-1H-imidazol-2-yl)benzamide] results in increased expression of DOCK4 mRNA (PMID 27188386)
- [NOG protein co-treated with Valproic Acid co-treated with the compound co-treated with 4-(5-benzo(1,3)dioxol-5-yl-4-pyridin-2-yl-1H-imidazol-2-yl)benzamide] results in increased expression of DOCK4 mRNA (PMID 27188386)
- [NOG protein co-treated with Vorinostat co-treated with the compound co-treated with 4-(5-benzo(1,3)dioxol-5-yl-4-pyridin-2-yl-1H-imidazol-2-yl)benzamide] results in increased expression of DOCK4 mRNA (PMID 27188386)
- [NOG protein co-treated with entinostat co-treated with the compound co-treated with 4-(5-benzo(1,3)dioxol-5-yl-4-pyridin-2-yl-1H-imidazol-2-yl)benzamide] results in increased expression of DOCK5 mRNA (PMID 27188386)
- [NOG protein co-treated with Panobinostat co-treated with the compound co-treated with 4-(5-benzo(1,3)dioxol-5-yl-4-pyridin-2-yl-1H-imidazol-2-yl)benzamide] results in increased expression of DOCK5 mRNA (PMID 27188386)
- [NOG protein co-treated with Phenylmercuric Acetate co-treated with the compound co-treated with 4-(5-benzo(1,3)dioxol-5-yl-4-pyridin-2-yl-1H-imidazol-2-yl)benzamide] results in increased expression of DOCK5 mRNA (PMID 27188386)
- [NOG protein co-treated with Valproic Acid co-treated with the compound co-treated with 4-(5-benzo(1,3)dioxol-5-yl-4-pyridin-2-yl-1H-imidazol-2-yl)benzamide] results in increased expression of DOCK5 mRNA (PMID 27188386)
- [NOG protein co-treated with mercuric bromide co-treated with the compound co-treated with 4-(5-benzo(1,3)dioxol-5-yl-4-pyridin-2-yl-1H-imidazol-2-yl)benzamide] results in decreased expression of DOCK6 mRNA (PMID 27188386)
- [NOG protein co-treated with p-Chloromercuribenzoic Acid co-treated with the compound co-treated with 4-(5-benzo(1,3)dioxol-5-yl-4-pyridin-2-yl-1H-imidazol-2-yl)benzamide] results in decreased expression of DOCK6 mRNA (PMID 27188386)
- [NOG protein co-treated with Phenylmercuric Acetate co-treated with the compound co-treated with 4-(5-benzo(1,3)dioxol-5-yl-4-pyridin-2-yl-1H-imidazol-2-yl)benzamide] results in decreased expression of DOCK6 mRNA (PMID 27188386)
- [NOG protein co-treated with entinostat co-treated with the compound co-treated with 4-(5-benzo(1,3)dioxol-5-yl-4-pyridin-2-yl-1H-imidazol-2-yl)benzamide] results in decreased expression of DOCK7 mRNA (PMID 27188386)
- [NOG protein co-treated with mercuric bromide co-treated with the compound co-treated with 4-(5-benzo(1,3)dioxol-5-yl-4-pyridin-2-yl-1H-imidazol-2-yl)benzamide] results in decreased expression of DOCK7 mRNA (PMID 27188386)
- [NOG protein co-treated with p-Chloromercuribenzoic Acid co-treated with the compound co-treated with 4-(5-benzo(1,3)dioxol-5-yl-4-pyridin-2-yl-1H-imidazol-2-yl)benzamide] results in decreased expression of DOCK7 mRNA (PMID 27188386)
- [NOG protein co-treated with Phenylmercuric Acetate co-treated with the compound co-treated with 4-(5-benzo(1,3)dioxol-5-yl-4-pyridin-2-yl-1H-imidazol-2-yl)benzamide] results in decreased expression of DOCK7 mRNA (PMID 27188386)
- [NOG protein co-treated with Valproic Acid co-treated with the compound co-treated with 4-(5-benzo(1,3)dioxol-5-yl-4-pyridin-2-yl-1H-imidazol-2-yl)benzamide] results in decreased expression of DOCK7 mRNA (PMID 27188386)
- [NOG protein co-treated with Phenylmercuric Acetate co-treated with the compound co-treated with 4-(5-benzo(1,3)dioxol-5-yl-4-pyridin-2-yl-1H-imidazol-2-yl)benzamide] results in increased expression of DOCK8 mRNA (PMID 27188386)
- [NOG protein co-treated with Valproic Acid co-treated with the compound co-treated with 4-(5-benzo(1,3)dioxol-5-yl-4-pyridin-2-yl-1H-imidazol-2-yl)benzamide] results in decreased expression of DOCK8 mRNA (PMID 27188386)
- [NOG protein co-treated with mercuric bromide co-treated with the compound co-treated with 4-(5-benzo(1,3)dioxol-5-yl-4-pyridin-2-yl-1H-imidazol-2-yl)benzamide] results in increased expression of DOCK9 mRNA (PMID 27188386)
- [NOG protein co-treated with Panobinostat co-treated with the compound co-treated with 4-(5-benzo(1,3)dioxol-5-yl-4-pyridin-2-yl-1H-imidazol-2-yl)benzamide] results in increased expression of DOCK9 mRNA (PMID 27188386)
- [NOG protein co-treated with Phenylmercuric Acetate co-treated with the compound co-treated with 4-(5-benzo(1,3)dioxol-5-yl-4-pyridin-2-yl-1H-imidazol-2-yl)benzamide] results in increased expression of DOCK9 mRNA (PMID 27188386)
- [NOG protein co-treated with trichostatin A co-treated with the compound co-treated with 4-(5-benzo(1,3)dioxol-5-yl-4-pyridin-2-yl-1H-imidazol-2-yl)benzamide] results in increased expression of DOCK9 mRNA (PMID 27188386)
- [NOG protein co-treated with Valproic Acid co-treated with the compound co-treated with 4-(5-benzo(1,3)dioxol-5-yl-4-pyridin-2-yl-1H-imidazol-2-yl)benzamide] results in increased expression of DOCK9 mRNA (PMID 27188386)
- [NOG protein co-treated with Panobinostat co-treated with the compound co-treated with 4-(5-benzo(1,3)dioxol-5-yl-4-pyridin-2-yl-1H-imidazol-2-yl)benzamide] results in increased expression of DOK5 mRNA (PMID 27188386)
- [NOG protein co-treated with trichostatin A co-treated with the compound co-treated with 4-(5-benzo(1,3)dioxol-5-yl-4-pyridin-2-yl-1H-imidazol-2-yl)benzamide] results in increased expression of DOK5 mRNA (PMID 27188386)
- [NOG protein co-treated with Vorinostat co-treated with the compound co-treated with 4-(5-benzo(1,3)dioxol-5-yl-4-pyridin-2-yl-1H-imidazol-2-yl)benzamide] results in increased expression of DOK5 mRNA (PMID 27188386)
- [NOG protein co-treated with Vorinostat co-treated with the compound co-treated with 4-(5-benzo(1,3)dioxol-5-yl-4-pyridin-2-yl-1H-imidazol-2-yl)benzamide] results in increased expression of DOK6 mRNA (PMID 27188386)
- [NOG protein co-treated with p-Chloromercuribenzoic Acid co-treated with the compound co-treated with 4-(5-benzo(1,3)dioxol-5-yl-4-pyridin-2-yl-1H-imidazol-2-yl)benzamide] results in decreased expression of DORIP1 mRNA (PMID 27188386)
- [NOG protein co-treated with Phenylmercuric Acetate co-treated with the compound co-treated with 4-(5-benzo(1,3)dioxol-5-yl-4-pyridin-2-yl-1H-imidazol-2-yl)benzamide] results in decreased expression of DORIP1 mRNA (PMID 27188386)
- [NOG protein co-treated with Valproic Acid co-treated with the compound co-treated with 4-(5-benzo(1,3)dioxol-5-yl-4-pyridin-2-yl-1H-imidazol-2-yl)benzamide] results in decreased expression of DOT1L mRNA (PMID 27188386)
- [NOG protein co-treated with entinostat co-treated with the compound co-treated with 4-(5-benzo(1,3)dioxol-5-yl-4-pyridin-2-yl-1H-imidazol-2-yl)benzamide] results in increased expression of DPEP3 mRNA (PMID 27188386)
- [NOG protein co-treated with Valproic Acid co-treated with the compound co-treated with 4-(5-benzo(1,3)dioxol-5-yl-4-pyridin-2-yl-1H-imidazol-2-yl)benzamide] results in increased expression of DPF3 mRNA (PMID 27188386)
- [NOG protein co-treated with Phenylmercuric Acetate co-treated with the compound co-treated with 4-(5-benzo(1,3)dioxol-5-yl-4-pyridin-2-yl-1H-imidazol-2-yl)benzamide] results in decreased expression of DPH5 mRNA (PMID 27188386)
- [NOG protein co-treated with Phenylmercuric Acetate co-treated with the compound co-treated with 4-(5-benzo(1,3)dioxol-5-yl-4-pyridin-2-yl-1H-imidazol-2-yl)benzamide] results in decreased expression of DPH6 mRNA (PMID 27188386)
- [NOG protein co-treated with trichostatin A co-treated with the compound co-treated with 4-(5-benzo(1,3)dioxol-5-yl-4-pyridin-2-yl-1H-imidazol-2-yl)benzamide] results in decreased expression of DPM3 mRNA (PMID 27188386)
- [NOG protein co-treated with Valproic Acid co-treated with the compound co-treated with 4-(5-benzo(1,3)dioxol-5-yl-4-pyridin-2-yl-1H-imidazol-2-yl)benzamide] results in increased expression of DPP10 mRNA (PMID 27188386)
- [NOG protein co-treated with entinostat co-treated with the compound co-treated with 4-(5-benzo(1,3)dioxol-5-yl-4-pyridin-2-yl-1H-imidazol-2-yl)benzamide] results in increased expression of DPP10-AS1 mRNA (PMID 27188386)
- [NOG protein co-treated with Valproic Acid co-treated with the compound co-treated with 4-(5-benzo(1,3)dioxol-5-yl-4-pyridin-2-yl-1H-imidazol-2-yl)benzamide] results in increased expression of DPP10-AS1 mRNA (PMID 27188386)

Compound: dorsomorphin (MeSH C516138)
